Curated chemical-gene interactions, Comparative Toxicogenomics Database (part 16 of 37)
Organism: Homo sapiens

- [NOG protein co-treated with the compound co-treated with dorsomorphin co-treated with 4-(5-benzo(1,3)dioxol-5-yl-4-pyridin-2-yl-1H-imidazol-2-yl)benzamide] results in increased expression of ETFDH mRNA (PMID 27188386)
- [NOG protein co-treated with the compound co-treated with dorsomorphin co-treated with 4-(5-benzo(1,3)dioxol-5-yl-4-pyridin-2-yl-1H-imidazol-2-yl)benzamide] results in increased expression of ETHE1 mRNA (PMID 27188386)
- [NOG protein co-treated with the compound co-treated with dorsomorphin co-treated with 4-(5-benzo(1,3)dioxol-5-yl-4-pyridin-2-yl-1H-imidazol-2-yl)benzamide] results in increased expression of ETNK1 mRNA (PMID 27188386)
- [NOG protein co-treated with the compound co-treated with dorsomorphin co-treated with 4-(5-benzo(1,3)dioxol-5-yl-4-pyridin-2-yl-1H-imidazol-2-yl)benzamide] results in increased expression of ETNPPL mRNA (PMID 27188386)
- [NOG protein co-treated with the compound co-treated with dorsomorphin co-treated with 4-(5-benzo(1,3)dioxol-5-yl-4-pyridin-2-yl-1H-imidazol-2-yl)benzamide] results in increased expression of ETS1 mRNA (PMID 27188386)
- [NOG protein co-treated with the compound co-treated with dorsomorphin co-treated with 4-(5-benzo(1,3)dioxol-5-yl-4-pyridin-2-yl-1H-imidazol-2-yl)benzamide] results in decreased expression of ETV1 mRNA (PMID 27188386)
- [NOG protein co-treated with the compound co-treated with dorsomorphin co-treated with 4-(5-benzo(1,3)dioxol-5-yl-4-pyridin-2-yl-1H-imidazol-2-yl)benzamide] results in decreased expression of ETV5 mRNA (PMID 27188386)
- [NOG protein co-treated with the compound co-treated with dorsomorphin co-treated with 4-(5-benzo(1,3)dioxol-5-yl-4-pyridin-2-yl-1H-imidazol-2-yl)benzamide] results in decreased expression of EXD3 mRNA (PMID 27188386)
- [NOG protein co-treated with the compound co-treated with dorsomorphin co-treated with 4-(5-benzo(1,3)dioxol-5-yl-4-pyridin-2-yl-1H-imidazol-2-yl)benzamide] results in decreased expression of EXO5 mRNA (PMID 27188386)
- [Hydralazine co-treated with the compound] results in increased expression of EXOC3L2 mRNA (PMID 17183730)
- [NOG protein co-treated with the compound co-treated with dorsomorphin co-treated with 4-(5-benzo(1,3)dioxol-5-yl-4-pyridin-2-yl-1H-imidazol-2-yl)benzamide] results in increased expression of EXOC4 mRNA (PMID 27188386)
- [NOG protein co-treated with the compound co-treated with dorsomorphin co-treated with 4-(5-benzo(1,3)dioxol-5-yl-4-pyridin-2-yl-1H-imidazol-2-yl)benzamide] results in decreased expression of EXOC5 mRNA (PMID 27188386)
- [Hydralazine co-treated with the compound] results in increased expression of EXOC7 mRNA (PMID 17183730)
- [NOG protein co-treated with the compound co-treated with dorsomorphin co-treated with 4-(5-benzo(1,3)dioxol-5-yl-4-pyridin-2-yl-1H-imidazol-2-yl)benzamide] results in decreased expression of EXOC7 mRNA (PMID 27188386)
- [NOG protein co-treated with the compound co-treated with dorsomorphin co-treated with 4-(5-benzo(1,3)dioxol-5-yl-4-pyridin-2-yl-1H-imidazol-2-yl)benzamide] results in increased expression of EXPH5 mRNA (PMID 27188386)
- [NOG protein co-treated with the compound co-treated with dorsomorphin co-treated with 4-(5-benzo(1,3)dioxol-5-yl-4-pyridin-2-yl-1H-imidazol-2-yl)benzamide] results in decreased expression of EXT1 mRNA (PMID 27188386)
- [NOG protein co-treated with the compound co-treated with dorsomorphin co-treated with 4-(5-benzo(1,3)dioxol-5-yl-4-pyridin-2-yl-1H-imidazol-2-yl)benzamide] results in increased expression of EYA1 mRNA (PMID 27188386)
- [NOG protein co-treated with the compound co-treated with dorsomorphin co-treated with 4-(5-benzo(1,3)dioxol-5-yl-4-pyridin-2-yl-1H-imidazol-2-yl)benzamide] results in increased expression of EYA4 mRNA (PMID 27188386)
- [NOG protein co-treated with the compound co-treated with dorsomorphin co-treated with 4-(5-benzo(1,3)dioxol-5-yl-4-pyridin-2-yl-1H-imidazol-2-yl)benzamide] results in decreased expression of EZH1 mRNA (PMID 27188386)
- [NOG protein co-treated with the compound co-treated with dorsomorphin co-treated with 4-(5-benzo(1,3)dioxol-5-yl-4-pyridin-2-yl-1H-imidazol-2-yl)benzamide] results in increased expression of EZR mRNA (PMID 27188386)
- [Hydralazine co-treated with the compound] results in increased expression of F11R mRNA (PMID 17183730)
- [NOG protein co-treated with the compound co-treated with dorsomorphin co-treated with 4-(5-benzo(1,3)dioxol-5-yl-4-pyridin-2-yl-1H-imidazol-2-yl)benzamide] results in increased expression of F11R mRNA (PMID 27188386)
- [Hydralazine co-treated with the compound] results in increased expression of F12 mRNA (PMID 17183730)
- [NOG protein co-treated with the compound co-treated with dorsomorphin co-treated with 4-(5-benzo(1,3)dioxol-5-yl-4-pyridin-2-yl-1H-imidazol-2-yl)benzamide] results in increased expression of F12 mRNA (PMID 27188386)
- [NOG protein co-treated with the compound co-treated with dorsomorphin co-treated with 4-(5-benzo(1,3)dioxol-5-yl-4-pyridin-2-yl-1H-imidazol-2-yl)benzamide] results in increased expression of F2RL1 mRNA (PMID 27188386)
- [NOG protein co-treated with the compound co-treated with dorsomorphin co-treated with 4-(5-benzo(1,3)dioxol-5-yl-4-pyridin-2-yl-1H-imidazol-2-yl)benzamide] results in decreased expression of F2RL2 mRNA (PMID 27188386)
- [NOG protein co-treated with the compound co-treated with dorsomorphin co-treated with 4-(5-benzo(1,3)dioxol-5-yl-4-pyridin-2-yl-1H-imidazol-2-yl)benzamide] results in increased expression of F5 mRNA (PMID 27188386)
- [NOG protein co-treated with the compound co-treated with dorsomorphin co-treated with 4-(5-benzo(1,3)dioxol-5-yl-4-pyridin-2-yl-1H-imidazol-2-yl)benzamide] results in decreased expression of F8 mRNA (PMID 27188386)
- FABP2 gene SNP affects the susceptibility to the compound (PMID 17310796)
- NR1I2 protein promotes the reaction [the compound results in increased expression of FABP4 mRNA] (PMID 33901630)
- NR1I2 protein promotes the reaction [the compound results in increased expression of FABP4 protein] (PMID 33901630)
- [NOG protein co-treated with the compound co-treated with dorsomorphin co-treated with 4-(5-benzo(1,3)dioxol-5-yl-4-pyridin-2-yl-1H-imidazol-2-yl)benzamide] results in increased expression of FABP5 mRNA (PMID 27188386)
- [NOG protein co-treated with the compound co-treated with dorsomorphin co-treated with 4-(5-benzo(1,3)dioxol-5-yl-4-pyridin-2-yl-1H-imidazol-2-yl)benzamide] results in decreased expression of FABP6 mRNA (PMID 27188386)
- [NOG protein co-treated with the compound co-treated with dorsomorphin co-treated with 4-(5-benzo(1,3)dioxol-5-yl-4-pyridin-2-yl-1H-imidazol-2-yl)benzamide] results in increased expression of FABP7 mRNA (PMID 27188386)
- [NOG protein co-treated with the compound co-treated with dorsomorphin co-treated with 4-(5-benzo(1,3)dioxol-5-yl-4-pyridin-2-yl-1H-imidazol-2-yl)benzamide] results in increased expression of FAH mRNA (PMID 27188386)
- [NOG protein co-treated with the compound co-treated with dorsomorphin co-treated with 4-(5-benzo(1,3)dioxol-5-yl-4-pyridin-2-yl-1H-imidazol-2-yl)benzamide] results in decreased expression of FAM107A mRNA (PMID 27188386)
- [NOG protein co-treated with the compound co-treated with dorsomorphin co-treated with 4-(5-benzo(1,3)dioxol-5-yl-4-pyridin-2-yl-1H-imidazol-2-yl)benzamide] results in increased expression of FAM110B mRNA (PMID 27188386)
- [NOG protein co-treated with the compound co-treated with dorsomorphin co-treated with 4-(5-benzo(1,3)dioxol-5-yl-4-pyridin-2-yl-1H-imidazol-2-yl)benzamide] results in increased expression of FAM110C mRNA (PMID 27188386)
- [NOG protein co-treated with the compound co-treated with dorsomorphin co-treated with 4-(5-benzo(1,3)dioxol-5-yl-4-pyridin-2-yl-1H-imidazol-2-yl)benzamide] results in increased expression of FAM111B mRNA (PMID 27188386)
- [NOG protein co-treated with the compound co-treated with dorsomorphin co-treated with 4-(5-benzo(1,3)dioxol-5-yl-4-pyridin-2-yl-1H-imidazol-2-yl)benzamide] results in increased expression of FAM114A1 mRNA (PMID 27188386)
- [Hydralazine co-treated with the compound] results in increased expression of FAM120A mRNA (PMID 17183730)
- [NOG protein co-treated with the compound co-treated with dorsomorphin co-treated with 4-(5-benzo(1,3)dioxol-5-yl-4-pyridin-2-yl-1H-imidazol-2-yl)benzamide] results in decreased expression of FAM124A mRNA (PMID 27188386)
- [NOG protein co-treated with the compound co-treated with dorsomorphin co-treated with 4-(5-benzo(1,3)dioxol-5-yl-4-pyridin-2-yl-1H-imidazol-2-yl)benzamide] results in decreased expression of FAM131B mRNA (PMID 27188386)
- [NOG protein co-treated with the compound co-treated with dorsomorphin co-treated with 4-(5-benzo(1,3)dioxol-5-yl-4-pyridin-2-yl-1H-imidazol-2-yl)benzamide] results in decreased expression of FAM135A mRNA (PMID 27188386)
- [NOG protein co-treated with the compound co-treated with dorsomorphin co-treated with 4-(5-benzo(1,3)dioxol-5-yl-4-pyridin-2-yl-1H-imidazol-2-yl)benzamide] results in decreased expression of FAM136A mRNA (PMID 27188386)
- [Hydralazine co-treated with the compound] results in increased expression of FAM13B mRNA (PMID 17183730)
- [NOG protein co-treated with the compound co-treated with dorsomorphin co-treated with 4-(5-benzo(1,3)dioxol-5-yl-4-pyridin-2-yl-1H-imidazol-2-yl)benzamide] results in increased expression of FAM13C mRNA (PMID 27188386)
- [Hydralazine co-treated with the compound] results in increased expression of FAM156A mRNA (PMID 17183730)
- [Hydralazine co-treated with the compound] results in increased expression of FAM162A mRNA (PMID 17183730)
- [NOG protein co-treated with the compound co-treated with dorsomorphin co-treated with 4-(5-benzo(1,3)dioxol-5-yl-4-pyridin-2-yl-1H-imidazol-2-yl)benzamide] results in increased expression of FAM162A mRNA (PMID 27188386)
- [NOG protein co-treated with the compound co-treated with dorsomorphin co-treated with 4-(5-benzo(1,3)dioxol-5-yl-4-pyridin-2-yl-1H-imidazol-2-yl)benzamide] results in increased expression of FAM162B mRNA (PMID 27188386)
- [Hydralazine co-treated with the compound] results in decreased expression of FAM163A mRNA (PMID 17183730)
- [NOG protein co-treated with the compound co-treated with dorsomorphin co-treated with 4-(5-benzo(1,3)dioxol-5-yl-4-pyridin-2-yl-1H-imidazol-2-yl)benzamide] results in decreased expression of FAM168A mRNA (PMID 27188386)
- [NOG protein co-treated with the compound co-treated with dorsomorphin co-treated with 4-(5-benzo(1,3)dioxol-5-yl-4-pyridin-2-yl-1H-imidazol-2-yl)benzamide] results in decreased expression of FAM174B mRNA (PMID 27188386)
- [Hydralazine co-treated with the compound] results in increased expression of FAM182B mRNA (PMID 17183730)
- [NOG protein co-treated with the compound co-treated with dorsomorphin co-treated with 4-(5-benzo(1,3)dioxol-5-yl-4-pyridin-2-yl-1H-imidazol-2-yl)benzamide] results in increased expression of FAM184A mRNA (PMID 27188386)
- [NOG protein co-treated with the compound co-treated with dorsomorphin co-treated with 4-(5-benzo(1,3)dioxol-5-yl-4-pyridin-2-yl-1H-imidazol-2-yl)benzamide] affects the expression of FAM199X mRNA (PMID 27188386)
- [NOG protein co-treated with the compound co-treated with dorsomorphin co-treated with 4-(5-benzo(1,3)dioxol-5-yl-4-pyridin-2-yl-1H-imidazol-2-yl)benzamide] results in decreased expression of FAM200A mRNA (PMID 27188386)
- [NOG protein co-treated with the compound co-treated with dorsomorphin co-treated with 4-(5-benzo(1,3)dioxol-5-yl-4-pyridin-2-yl-1H-imidazol-2-yl)benzamide] results in decreased expression of FAM200B mRNA (PMID 27188386)
- [NOG protein co-treated with the compound co-treated with dorsomorphin co-treated with 4-(5-benzo(1,3)dioxol-5-yl-4-pyridin-2-yl-1H-imidazol-2-yl)benzamide] results in decreased expression of FAM200C mRNA (PMID 27188386)
- [NOG protein co-treated with the compound co-treated with dorsomorphin co-treated with 4-(5-benzo(1,3)dioxol-5-yl-4-pyridin-2-yl-1H-imidazol-2-yl)benzamide] results in decreased expression of FAM20C mRNA (PMID 27188386)
- [NOG protein co-treated with the compound co-treated with dorsomorphin co-treated with 4-(5-benzo(1,3)dioxol-5-yl-4-pyridin-2-yl-1H-imidazol-2-yl)benzamide] results in increased expression of FAM210A mRNA (PMID 27188386)
- [Hydralazine co-treated with the compound] results in increased expression of FAM210B mRNA (PMID 17183730)
- [NOG protein co-treated with the compound co-treated with dorsomorphin co-treated with 4-(5-benzo(1,3)dioxol-5-yl-4-pyridin-2-yl-1H-imidazol-2-yl)benzamide] results in decreased expression of FAM219B mRNA (PMID 27188386)
- [NOG protein co-treated with the compound co-treated with dorsomorphin co-treated with 4-(5-benzo(1,3)dioxol-5-yl-4-pyridin-2-yl-1H-imidazol-2-yl)benzamide] results in decreased expression of FAM221A mRNA (PMID 27188386)
- [NOG protein co-treated with the compound co-treated with dorsomorphin co-treated with 4-(5-benzo(1,3)dioxol-5-yl-4-pyridin-2-yl-1H-imidazol-2-yl)benzamide] results in decreased expression of FAM226B mRNA (PMID 27188386)
- [NOG protein co-treated with the compound co-treated with dorsomorphin co-treated with 4-(5-benzo(1,3)dioxol-5-yl-4-pyridin-2-yl-1H-imidazol-2-yl)benzamide] results in increased expression of FAM241A mRNA (PMID 27188386)
- [Hydralazine co-treated with the compound] results in increased expression of FAM241B mRNA (PMID 17183730)
- [Hydralazine co-treated with the compound] results in increased expression of FAM3A mRNA (PMID 17183730)
- [Hydralazine co-treated with the compound] results in increased expression of FAM41AY1 mRNA (PMID 17183730)
- [NOG protein co-treated with the compound co-treated with dorsomorphin co-treated with 4-(5-benzo(1,3)dioxol-5-yl-4-pyridin-2-yl-1H-imidazol-2-yl)benzamide] results in increased expression of FAM43A mRNA (PMID 27188386)
- [Hydralazine co-treated with the compound] results in increased expression of FAM50A mRNA (PMID 17183730)
- [NOG protein co-treated with the compound co-treated with dorsomorphin co-treated with 4-(5-benzo(1,3)dioxol-5-yl-4-pyridin-2-yl-1H-imidazol-2-yl)benzamide] results in increased expression of FAM78A mRNA (PMID 27188386)
- [NOG protein co-treated with the compound co-treated with dorsomorphin co-treated with 4-(5-benzo(1,3)dioxol-5-yl-4-pyridin-2-yl-1H-imidazol-2-yl)benzamide] results in increased expression of FAM83B mRNA (PMID 27188386)
- [NOG protein co-treated with the compound co-treated with dorsomorphin co-treated with 4-(5-benzo(1,3)dioxol-5-yl-4-pyridin-2-yl-1H-imidazol-2-yl)benzamide] results in increased expression of FAM89A mRNA (PMID 27188386)
- [NOG protein co-treated with the compound co-treated with dorsomorphin co-treated with 4-(5-benzo(1,3)dioxol-5-yl-4-pyridin-2-yl-1H-imidazol-2-yl)benzamide] results in increased expression of FAM98A mRNA (PMID 27188386)
- [NOG protein co-treated with the compound co-treated with dorsomorphin co-treated with 4-(5-benzo(1,3)dioxol-5-yl-4-pyridin-2-yl-1H-imidazol-2-yl)benzamide] results in increased expression of FANCB mRNA (PMID 27188386)
- [NOG protein co-treated with the compound co-treated with dorsomorphin co-treated with 4-(5-benzo(1,3)dioxol-5-yl-4-pyridin-2-yl-1H-imidazol-2-yl)benzamide] results in increased expression of FAR2 mRNA (PMID 27188386)
- [NOG protein co-treated with the compound co-treated with dorsomorphin co-treated with 4-(5-benzo(1,3)dioxol-5-yl-4-pyridin-2-yl-1H-imidazol-2-yl)benzamide] results in decreased expression of FARP1 mRNA (PMID 27188386)
- [NOG protein co-treated with the compound co-treated with dorsomorphin co-treated with 4-(5-benzo(1,3)dioxol-5-yl-4-pyridin-2-yl-1H-imidazol-2-yl)benzamide] results in increased expression of FARS2 mRNA (PMID 27188386)
- [NOG protein co-treated with the compound co-treated with dorsomorphin co-treated with 4-(5-benzo(1,3)dioxol-5-yl-4-pyridin-2-yl-1H-imidazol-2-yl)benzamide] results in increased expression of FARSB mRNA (PMID 27188386)
- [NOG protein co-treated with the compound co-treated with dorsomorphin co-treated with 4-(5-benzo(1,3)dioxol-5-yl-4-pyridin-2-yl-1H-imidazol-2-yl)benzamide] results in increased expression of FAS mRNA (PMID 27188386)
- [NOG protein co-treated with the compound co-treated with dorsomorphin co-treated with 4-(5-benzo(1,3)dioxol-5-yl-4-pyridin-2-yl-1H-imidazol-2-yl)benzamide] results in decreased expression of FASN mRNA (PMID 27188386)
- NR1H3 protein affects the reaction [the compound results in increased expression of FASN mRNA] (PMID 30003287)
- [NOG protein co-treated with the compound co-treated with dorsomorphin co-treated with 4-(5-benzo(1,3)dioxol-5-yl-4-pyridin-2-yl-1H-imidazol-2-yl)benzamide] results in increased expression of FAT3 mRNA (PMID 27188386)
- [NOG protein co-treated with the compound co-treated with dorsomorphin co-treated with 4-(5-benzo(1,3)dioxol-5-yl-4-pyridin-2-yl-1H-imidazol-2-yl)benzamide] results in increased expression of FAT4 mRNA (PMID 27188386)
- [NOG protein co-treated with the compound co-treated with dorsomorphin co-treated with 4-(5-benzo(1,3)dioxol-5-yl-4-pyridin-2-yl-1H-imidazol-2-yl)benzamide] results in decreased expression of FAXDC2 mRNA (PMID 27188386)
- [NOG protein co-treated with the compound co-treated with dorsomorphin co-treated with 4-(5-benzo(1,3)dioxol-5-yl-4-pyridin-2-yl-1H-imidazol-2-yl)benzamide] results in decreased expression of FBN1 mRNA (PMID 27188386)
- [NOG protein co-treated with the compound co-treated with dorsomorphin co-treated with 4-(5-benzo(1,3)dioxol-5-yl-4-pyridin-2-yl-1H-imidazol-2-yl)benzamide] results in increased expression of FBN2 mRNA (PMID 27188386)
- [NOG protein co-treated with the compound co-treated with dorsomorphin co-treated with 4-(5-benzo(1,3)dioxol-5-yl-4-pyridin-2-yl-1H-imidazol-2-yl)benzamide] results in decreased expression of FBN3 mRNA (PMID 27188386)
- [Hydralazine co-treated with the compound] results in increased expression of FBRSL1 mRNA (PMID 17183730)
- [NOG protein co-treated with the compound co-treated with dorsomorphin co-treated with 4-(5-benzo(1,3)dioxol-5-yl-4-pyridin-2-yl-1H-imidazol-2-yl)benzamide] results in decreased expression of FBXL14 mRNA (PMID 27188386)
- [NOG protein co-treated with the compound co-treated with dorsomorphin co-treated with 4-(5-benzo(1,3)dioxol-5-yl-4-pyridin-2-yl-1H-imidazol-2-yl)benzamide] results in increased expression of FBXL16 mRNA (PMID 27188386)
- [NOG protein co-treated with the compound co-treated with dorsomorphin co-treated with 4-(5-benzo(1,3)dioxol-5-yl-4-pyridin-2-yl-1H-imidazol-2-yl)benzamide] results in decreased expression of FBXL17 mRNA (PMID 27188386)
- [NOG protein co-treated with the compound co-treated with dorsomorphin co-treated with 4-(5-benzo(1,3)dioxol-5-yl-4-pyridin-2-yl-1H-imidazol-2-yl)benzamide] results in decreased expression of FBXL20 mRNA (PMID 27188386)
- [NOG protein co-treated with the compound co-treated with dorsomorphin co-treated with 4-(5-benzo(1,3)dioxol-5-yl-4-pyridin-2-yl-1H-imidazol-2-yl)benzamide] results in increased expression of FBXL21P mRNA (PMID 27188386)
- [NOG protein co-treated with the compound co-treated with dorsomorphin co-treated with 4-(5-benzo(1,3)dioxol-5-yl-4-pyridin-2-yl-1H-imidazol-2-yl)benzamide] results in decreased expression of FBXO11 mRNA (PMID 27188386)
- [NOG protein co-treated with the compound co-treated with dorsomorphin co-treated with 4-(5-benzo(1,3)dioxol-5-yl-4-pyridin-2-yl-1H-imidazol-2-yl)benzamide] results in decreased expression of FBXO16 mRNA (PMID 27188386)
- [NOG protein co-treated with the compound co-treated with dorsomorphin co-treated with 4-(5-benzo(1,3)dioxol-5-yl-4-pyridin-2-yl-1H-imidazol-2-yl)benzamide] results in increased expression of FBXO2 mRNA (PMID 27188386)
- [NOG protein co-treated with the compound co-treated with dorsomorphin co-treated with 4-(5-benzo(1,3)dioxol-5-yl-4-pyridin-2-yl-1H-imidazol-2-yl)benzamide] results in increased expression of FBXO25 mRNA (PMID 27188386)
- [NOG protein co-treated with the compound co-treated with dorsomorphin co-treated with 4-(5-benzo(1,3)dioxol-5-yl-4-pyridin-2-yl-1H-imidazol-2-yl)benzamide] results in decreased expression of FBXO9 mRNA (PMID 27188386)
- [Hydralazine co-treated with the compound] results in increased expression of FBXW4 mRNA (PMID 17183730)
- [NOG protein co-treated with the compound co-treated with dorsomorphin co-treated with 4-(5-benzo(1,3)dioxol-5-yl-4-pyridin-2-yl-1H-imidazol-2-yl)benzamide] results in decreased expression of FBXW4 mRNA (PMID 27188386)
- [Hydralazine co-treated with the compound] results in increased expression of FDPS mRNA (PMID 17183730)
- [NOG protein co-treated with the compound co-treated with dorsomorphin co-treated with 4-(5-benzo(1,3)dioxol-5-yl-4-pyridin-2-yl-1H-imidazol-2-yl)benzamide] results in increased expression of FER mRNA (PMID 27188386)
- [NOG protein co-treated with the compound co-treated with dorsomorphin co-treated with 4-(5-benzo(1,3)dioxol-5-yl-4-pyridin-2-yl-1H-imidazol-2-yl)benzamide] results in increased expression of FERMT1 mRNA (PMID 27188386)
- [NOG protein co-treated with the compound co-treated with dorsomorphin co-treated with 4-(5-benzo(1,3)dioxol-5-yl-4-pyridin-2-yl-1H-imidazol-2-yl)benzamide] results in decreased expression of FEZ1 mRNA (PMID 27188386)
- [NOG protein co-treated with the compound co-treated with dorsomorphin co-treated with 4-(5-benzo(1,3)dioxol-5-yl-4-pyridin-2-yl-1H-imidazol-2-yl)benzamide] results in decreased expression of FEZF2 mRNA (PMID 27188386)
- [Hydralazine co-treated with the compound] results in increased expression of FFAR3 mRNA (PMID 17183730)
- [NOG protein co-treated with the compound co-treated with dorsomorphin co-treated with 4-(5-benzo(1,3)dioxol-5-yl-4-pyridin-2-yl-1H-imidazol-2-yl)benzamide] results in decreased expression of FGB mRNA (PMID 27188386)
- [NOG protein co-treated with the compound co-treated with dorsomorphin co-treated with 4-(5-benzo(1,3)dioxol-5-yl-4-pyridin-2-yl-1H-imidazol-2-yl)benzamide] results in increased expression of FGD3 mRNA (PMID 27188386)
- [NOG protein co-treated with the compound co-treated with dorsomorphin co-treated with 4-(5-benzo(1,3)dioxol-5-yl-4-pyridin-2-yl-1H-imidazol-2-yl)benzamide] results in decreased expression of FGD4 mRNA (PMID 27188386)
- [NOG protein co-treated with the compound co-treated with dorsomorphin co-treated with 4-(5-benzo(1,3)dioxol-5-yl-4-pyridin-2-yl-1H-imidazol-2-yl)benzamide] results in increased expression of FGD5 mRNA (PMID 27188386)
- [NOG protein co-treated with the compound co-treated with dorsomorphin co-treated with 4-(5-benzo(1,3)dioxol-5-yl-4-pyridin-2-yl-1H-imidazol-2-yl)benzamide] results in increased expression of FGF1 mRNA (PMID 27188386)
- [NOG protein co-treated with the compound co-treated with dorsomorphin co-treated with 4-(5-benzo(1,3)dioxol-5-yl-4-pyridin-2-yl-1H-imidazol-2-yl)benzamide] results in decreased expression of FGF13-AS1 mRNA (PMID 27188386)
- [NOG protein co-treated with the compound co-treated with dorsomorphin co-treated with 4-(5-benzo(1,3)dioxol-5-yl-4-pyridin-2-yl-1H-imidazol-2-yl)benzamide] results in decreased expression of FGF9 mRNA (PMID 27188386)
- [NOG protein co-treated with the compound co-treated with dorsomorphin co-treated with 4-(5-benzo(1,3)dioxol-5-yl-4-pyridin-2-yl-1H-imidazol-2-yl)benzamide] results in increased expression of FGFBP3 mRNA (PMID 27188386)
- [NOG protein co-treated with the compound co-treated with dorsomorphin co-treated with 4-(5-benzo(1,3)dioxol-5-yl-4-pyridin-2-yl-1H-imidazol-2-yl)benzamide] results in increased expression of FH mRNA (PMID 27188386)
- [NOG protein co-treated with the compound co-treated with dorsomorphin co-treated with 4-(5-benzo(1,3)dioxol-5-yl-4-pyridin-2-yl-1H-imidazol-2-yl)benzamide] results in increased expression of FHDC1 mRNA (PMID 27188386)
- [NOG protein co-treated with the compound co-treated with dorsomorphin co-treated with 4-(5-benzo(1,3)dioxol-5-yl-4-pyridin-2-yl-1H-imidazol-2-yl)benzamide] results in decreased expression of FHIP2A mRNA (PMID 27188386)
- [NOG protein co-treated with the compound co-treated with dorsomorphin co-treated with 4-(5-benzo(1,3)dioxol-5-yl-4-pyridin-2-yl-1H-imidazol-2-yl)benzamide] results in decreased expression of FHIP2B mRNA (PMID 27188386)
- [NOG protein co-treated with the compound co-treated with dorsomorphin co-treated with 4-(5-benzo(1,3)dioxol-5-yl-4-pyridin-2-yl-1H-imidazol-2-yl)benzamide] results in decreased expression of FHOD3 mRNA (PMID 27188386)
- [Hydralazine co-treated with the compound] results in increased expression of FIS1 mRNA (PMID 17183730)
- [NOG protein co-treated with the compound co-treated with dorsomorphin co-treated with 4-(5-benzo(1,3)dioxol-5-yl-4-pyridin-2-yl-1H-imidazol-2-yl)benzamide] results in decreased expression of FJX1 mRNA (PMID 27188386)
- [NOG protein co-treated with the compound co-treated with dorsomorphin co-treated with 4-(5-benzo(1,3)dioxol-5-yl-4-pyridin-2-yl-1H-imidazol-2-yl)benzamide] results in increased expression of FKBP14 mRNA (PMID 27188386)
- [NOG protein co-treated with the compound co-treated with dorsomorphin co-treated with 4-(5-benzo(1,3)dioxol-5-yl-4-pyridin-2-yl-1H-imidazol-2-yl)benzamide] results in increased expression of FLNB mRNA (PMID 27188386)
- [Hydralazine co-treated with the compound] results in increased expression of FLOT1 mRNA (PMID 17183730)
- [NOG protein co-treated with the compound co-treated with dorsomorphin co-treated with 4-(5-benzo(1,3)dioxol-5-yl-4-pyridin-2-yl-1H-imidazol-2-yl)benzamide] results in decreased expression of FLOT2 mRNA (PMID 27188386)
- [NOG protein co-treated with the compound co-treated with dorsomorphin co-treated with 4-(5-benzo(1,3)dioxol-5-yl-4-pyridin-2-yl-1H-imidazol-2-yl)benzamide] results in decreased expression of FLRT2 mRNA (PMID 27188386)
- [NOG protein co-treated with the compound co-treated with dorsomorphin co-treated with 4-(5-benzo(1,3)dioxol-5-yl-4-pyridin-2-yl-1H-imidazol-2-yl)benzamide] results in increased expression of FLT1 mRNA (PMID 27188386)
- [NOG protein co-treated with the compound co-treated with dorsomorphin co-treated with 4-(5-benzo(1,3)dioxol-5-yl-4-pyridin-2-yl-1H-imidazol-2-yl)benzamide] results in increased expression of FMO1 mRNA (PMID 27188386)
- [NOG protein co-treated with the compound co-treated with dorsomorphin co-treated with 4-(5-benzo(1,3)dioxol-5-yl-4-pyridin-2-yl-1H-imidazol-2-yl)benzamide] results in increased expression of FMOD mRNA (PMID 27188386)
- [NOG protein co-treated with the compound co-treated with dorsomorphin co-treated with 4-(5-benzo(1,3)dioxol-5-yl-4-pyridin-2-yl-1H-imidazol-2-yl)benzamide] results in increased expression of FN1 mRNA (PMID 27188386)
- [NOG protein co-treated with the compound co-treated with dorsomorphin co-treated with 4-(5-benzo(1,3)dioxol-5-yl-4-pyridin-2-yl-1H-imidazol-2-yl)benzamide] results in increased expression of FNDC1 mRNA (PMID 27188386)
- [NOG protein co-treated with the compound co-treated with dorsomorphin co-treated with 4-(5-benzo(1,3)dioxol-5-yl-4-pyridin-2-yl-1H-imidazol-2-yl)benzamide] results in decreased expression of FNDC11 mRNA (PMID 27188386)
- [NOG protein co-treated with the compound co-treated with dorsomorphin co-treated with 4-(5-benzo(1,3)dioxol-5-yl-4-pyridin-2-yl-1H-imidazol-2-yl)benzamide] results in decreased expression of FNDC3A mRNA (PMID 27188386)
- [NOG protein co-treated with the compound co-treated with dorsomorphin co-treated with 4-(5-benzo(1,3)dioxol-5-yl-4-pyridin-2-yl-1H-imidazol-2-yl)benzamide] results in decreased expression of FNDC5 mRNA (PMID 27188386)
- [NOG protein co-treated with the compound co-treated with dorsomorphin co-treated with 4-(5-benzo(1,3)dioxol-5-yl-4-pyridin-2-yl-1H-imidazol-2-yl)benzamide] results in increased expression of FNIP2 mRNA (PMID 27188386)
- [NOG protein co-treated with the compound co-treated with dorsomorphin co-treated with 4-(5-benzo(1,3)dioxol-5-yl-4-pyridin-2-yl-1H-imidazol-2-yl)benzamide] results in increased expression of FOLR1 mRNA (PMID 27188386)
- the compound promotes the reaction [Tretinoin results in increased expression of FOLR2 mRNA] (PMID 16740727)
- the compound promotes the reaction [Tretinoin results in increased expression of FOLR2 protein] (PMID 16740727)
- [NOG protein co-treated with the compound co-treated with dorsomorphin co-treated with 4-(5-benzo(1,3)dioxol-5-yl-4-pyridin-2-yl-1H-imidazol-2-yl)benzamide] results in increased expression of FOXC1 mRNA (PMID 27188386)
- [NOG protein co-treated with the compound co-treated with dorsomorphin co-treated with 4-(5-benzo(1,3)dioxol-5-yl-4-pyridin-2-yl-1H-imidazol-2-yl)benzamide] results in increased expression of FOXD3 mRNA (PMID 27188386)
- [Hydralazine co-treated with the compound] results in increased expression of FOXD4L1 mRNA (PMID 17183730)
- [NOG protein co-treated with the compound co-treated with dorsomorphin co-treated with 4-(5-benzo(1,3)dioxol-5-yl-4-pyridin-2-yl-1H-imidazol-2-yl)benzamide] results in decreased expression of FOXG1 mRNA (PMID 27188386)
- [NOG protein co-treated with the compound co-treated with dorsomorphin co-treated with 4-(5-benzo(1,3)dioxol-5-yl-4-pyridin-2-yl-1H-imidazol-2-yl)benzamide] results in decreased expression of FOXK1 mRNA (PMID 27188386)
- [NOG protein co-treated with the compound co-treated with dorsomorphin co-treated with 4-(5-benzo(1,3)dioxol-5-yl-4-pyridin-2-yl-1H-imidazol-2-yl)benzamide] results in increased expression of FOXO1 mRNA (PMID 27188386)
- [Hydralazine co-treated with the compound] results in increased expression of FOXP1 mRNA (PMID 17183730)
- [Hydralazine co-treated with the compound] results in decreased expression of FOXP2 mRNA (PMID 17183730)
- [NOG protein co-treated with the compound co-treated with dorsomorphin co-treated with 4-(5-benzo(1,3)dioxol-5-yl-4-pyridin-2-yl-1H-imidazol-2-yl)benzamide] results in increased expression of FOXP2 mRNA (PMID 27188386)

Compound: Valproic Acid (MeSH D014635)
